Relations of Homo sapiens SIAH2 in Comparative Toxicogenomics Database, through Pathway Commons
Gene-to-gene relations here were derived automatically, often by joining two papers through a shared chemical. They need not mean that one gene acts on the other.

SIAH2 has its expression controlled by EGF [PMID 18629630]; EGFR [PMID 18629630]; NOG [PMID 27188386].
SIAH2 is affected by 1,1,1-Trichloro-2-(o-chlorophenyl)-2-(p-chlorophenyl)ethane [PMID 19371625]; 17beta-estradiol [PMID 18629630, 19619570, 22467019, 23019147, 26865669, 28711546 and 1 more]; 2,3,7,8-tetrachlorodibenzodioxine [PMID 19619570, 21215274]; Arsenic [PMID 25304211]; Butylparaben [PMID 17121429]; CGP 52608 [PMID 28238834]; ICI-164384 [PMID 18629630]; Indeno[1,2,3-cd]pyrene [PMID 32251684]; N(alpha)-methyl-L-tryptophan [PMID 31054353]; Resveratrol [PMID 23557933]; Vincristine [PMID 23649840]; Zinc deficiency [PMID 18593933]; acetylsalicylic acid [PMID 15928584]; acrylamide [PMID 32763439]; afimoxifene [PMID 21233418]; aflatoxin B1 [PMID 27153756]; all-trans-retinoic acid [PMID 33167477]; benzo[a]pyrene diol epoxide I [PMID 20382639]; bexarotene [PMID 17178900]; bisphenol A [PMID 25181051, 28711546, 32387340, 36232920]; cadmium dichloride [PMID 20061341, 25596134]; caffeine [PMID 35688186]; chloroacetaldehyde [PMID 25596134]; cidofovir anhydrous [PMID 25596134]; cisplatin [PMID 25596134, 27594783].
SIAH2 is affected by clodronic acid [PMID 25596134]; clomiphene [PMID 26865669]; copper(II) sulfate [PMID 19549813]; cosmetic [PMID 33325755]; cyclosporin A [PMID 20106945]; diethylstilbestrol [PMID 19371625, 26865669, 36653537]; dioxygen [PMID 25596134]; dorsomorphin [PMID 27188386]; doxorubicin [PMID 29803840]; erlotinib hydrochloride [PMID 27720938]; estrogen [PMID 21233418]; estrone [PMID 26865669]; ethyl methanesulfonate [PMID 23649840]; flame retardant [PMID 33325755]; fulvestrant [PMID 26865669]; genistein [PMID 23019147, 26865669]; hexestrol [PMID 26865669]; ifosfamide [PMID 25596134]; lead(0) [PMID 28903495]; leflunomide [PMID 28988120]; mestranol [PMID 26865669]; methyl methanesulfonate [PMID 23649840]; methylparaben [PMID 17121429]; perfluorononanoic acid [PMID 32588087]; perfluorooctanoic acid [PMID 33325755].
SIAH2 is affected by phytoestrogen [PMID 33325755]; picene [PMID 32251684]; plasticiser [PMID 33325755]; quercetin [PMID 15309432]; raloxifene hydrochloride [PMID 26865669]; sunitinib [PMID 31533062]; temozolomide [PMID 31758290]; valproic acid [PMID 17292431, 23179753, 24383497, 24935251, 25979313, 26272509 and 3 more].
SIAH2 is in a complex with RORA.